# ACE
Type: protein
Organism: Homo sapiens
Identifier: P12821
Protein name: Angiotensin-converting enzyme

Targets:
ACE destabilizes bradykinin (small molecule) by binding. PMID 16219810
ACE up-regulates the activity of AGT by cleavage. PMID 11076943
ACE up-regulates the quantity of Angiotensin-2 by cleavage. PMID 32201502